aromatic desulfoglucosinolate sulfotransferase
EC 2.8.2.24
Class: Transferases > Transferring sulfur-containing groups > Sulfotransferases
Systematic name: 3'-phosphoadenylyl-sulfate:aromatic desulfoglucosinolate sulfonotransferase
Also called: desulfoglucosinolate sulfotransferase (ambiguous); PAPS-desulfoglucosinolate sulfotransferase (ambiguous); 3'-phosphoadenosine-5'-phosphosulfate:desulfoglucosinolate sulfotransferase (ambiguous); 3'-phosphoadenylyl-sulfate:aromatic desulfoglucosinolate sulfotransferase

## Reaction
  (1) 3'-phosphoadenylyl sulfate + desulfoglucotropeolin = adenosine 3',5'-bisphosphate + glucotropeolin
  (2) 3'-phosphoadenylyl sulfate + indolylmethyl-desulfoglucosinolate = adenosine 3',5'-bisphosphate + glucobrassicin

## Reactions in KEGG
  3'-Phosphoadenylyl sulfate + Desulfoglucotropeolin <=> Adenosine 3',5'-bisphosphate + Glucotropaeolin (R03214)
  Indolylmethyl-desulfoglucosinolate + 3'-Phosphoadenylyl sulfate <=> Glucobrassicin + Adenosine 3',5'-bisphosphate (R08167)

## Substrates
  3'-phosphoadenylyl sulfate; desulfoglucotropeolin; indolylmethyl-desulfoglucosinolate

## Products
  adenosine 3',5'-bisphosphate; glucotropeolin; glucobrassicin

## Pathways
  Tryptophan metabolism (map00380)
  Glucosinolate biosynthesis (map00966)
  Metabolic pathways (map01100)
  Biosynthesis of secondary metabolites (map01110)

## Comment
  This enzyme, characterized from cruciferous plants, catalyses the last step in the biosynthesis of tryptophan- and phenylalanine-derived glucosinolates. cf. EC 2.8.2.38, aliphatic desulfoglucosinolate sulfotransferase.

## Orthologs
  aromatic desulfoglucosinolate sulfotransferase (ST5A, SOT16, K11821): Arabidopsis SOT16

## History
  EC 2.8.2.24 created 1992, modified 2017

## References
  Jain JC et al. A radioassay of enzymes catalyzing the glucosylation and sulfation steps of glucosinolate biosynthesis in Brassica species. Anal Biochem 178:137-40 (1989) PMID:2524977
  Klein M et al. The three desulfoglucosinolate sulfotransferase proteins in Arabidopsis have different substrate specificities and are differentially expressed. FEBS J 273:122-36 (2006) PMID:16367753
  Klein M and Papenbrock J. Kinetics and substrate specificities of desulfo-glucosinolate sulfotransferases in Arabidopsis thaliana. Physiol Plant 135:140-9 (2009) PMID:19077143
